Organism: Homo sapiens

Ligands in cell-cell communication lists:
1. [this receptor] (Signaling lymphocytic activation molecule): listed by ConnectomeDB2025, ICELLNET v2, connectomeDB2020; SLAM; plasma membrane ligand; PMID 15539155, 18031695, 25799045, 30058241
2. CNTN5 (Contactin-5): listed by Cellinker (via LIANA), NicheNet v2

Receptor: SLAMF1
Protein name: Signaling lymphocytic activation molecule